MNXR186403: reaction in the MetaNetX namespace

Reaction: a 1-linoleoyl 2-acyl-sn-glycerol 3-phosphate + 2 Reduced-ferredoxins + O2 = a 1-gamma-linolenoyl 2-acyl-sn-glycerol 3-phosphate + 2 Oxidized-ferredoxins + 2 H2O
Not balanced or not checked.
Compounds:
- a 1-linoleoyl 2-acyl-sn-glycerol 3-phosphate (MNXM147399; metacycM:1-Linoleoyl-L-Phosphatidate), C22H36O8P*, charge -2, SMILES [*]C(=O)O[C@H](COC(=O)CCCCCCC/C=C\C/C=C\CCCCC)COP(=O)([O-])[O-]
- Reduced-ferredoxins (MNXM681091; seedM:cpd28082), Fe2S2*8, charge 5, SMILES [*][*][Fe+2]1([*][*])S[Fe+3]([*][*])([*][*])S1
- O2 (MNXM735438; chebi:15379), O2, charge 0, SMILES O=O
- a 1-gamma-linolenoyl 2-acyl-sn-glycerol 3-phosphate (MNXM147913; metacycM:1-gamma-Linolenoyl-L-Phosphatidate), C22H34O8P*, charge -2, SMILES [*]C(=O)O[C@H](COC(=O)CCCC/C=C\C/C=C\C/C=C\CCCCC)COP(=O)([O-])[O-]
- Oxidized-ferredoxins (MNXM588581; seedM:cpd27757), Fe2S2*8, charge 6, SMILES [*][*][Fe+3]1([*][*])S[Fe+3]([*][*])([*][*])S1
- H2O (WATER; mnx:WATER), H2O, charge 0, SMILES [H]O[H]

The same reaction in each source database:
- ModelSEED rxn45620: O2 + 2 H+ + 2 Reduced-ferredoxins + 1-Linoleoyl-L-Phosphatidate = 2 H2O + 2 Oxidized-ferredoxins + 1-gamma-Linolenoyl-L-Phosphatidate
